MNXR193238: reaction in the MetaNetX namespace

Reaction: a [DsrC protein]-trisulfide (MNXM164437) + a reduced two electron carrier (MNXM36) = a [DsrC]-S-sulfanyl-L-cysteine (MNXM739903) + Acceptor (MNXM8975)
Not balanced or not checked.

The same reaction in each source database:
- MetaCyc RXN-21586: a [DsrC]-S-sulfanyl-L-cysteine + an oxidized electron carrier => a [DsrC protein]-trisulfide + a reduced two electron carrier
